Organism: Homo sapiens
Source: DisGeNet, disease

Members (4):
CRLF1, HLA-DQA1, HLA-DQB1, NOS1

Category: Esophageal Achalasia